Rivoceranib (USAN/INN)
KEGG drug D11288
Also called: Apatinib

Properties
- Formula: C24H23N5O
- Exact mass: 397.1903
- Mol weight: 397.47

Efficacy
- Antineoplastic, Receptor tyrosine kinase inhibitor

Targets
- VEGFR2 (KDR)

Pathways of the targets
- MAPK signaling pathway (hsa04010)
- PI3K-Akt signaling pathway (hsa04151)
- VEGF signaling pathway (hsa04370)

Interactions
- Drug interaction

Class
- Antineoplastic
- DG01918  Tyrosine kinase inhibitor
- DG01917  Receptor tyrosine kinase inhibitor

Classification
- Anatomical Therapeutic Chemical (ATC) classification > L ANTINEOPLASTIC AND IMMUNOMODULATING AGENTS > L01 ANTINEOPLASTIC AGENTS > L01E PROTEIN KINASE INHIBITORS > L01EK Vascular endothelial growth factor receptor (VEGFR) tyrosine kinase inhibitors > L01EK05 Rivoceranib
- Drug groups > Antineoplastic > DG01918  Tyrosine kinase inhibitor > DG01917  Receptor tyrosine kinase inhibitor > DG02966  Rivoceranib
- Target-based classification of drugs > Protein kinases > Receptor tyrosine kinases (RTK) > VEGFR family > VEGFR2 (KDR)

Comment
- ATC code: L01EK05
- Chemical structure group: DG02966

Cross-references
- CAS: 811803-05-1
- PubChem: 384585266
